MNXR193555: reaction in the MetaNetX namespace

Reaction: GDP + alpha-L-Fuc-(1->4)-beta-D-Glc-(1->3)-alpha-D-GalNAc-PP-Und + H(+) = beta-D-Glc-(1->3)-alpha-D-GalNAc-PP-Und + GDP-beta-L-fucose
Mass and charge balanced.
Compounds:
- GDP (MNXM1103285; chebi:58189), C10H12N5O11P2, charge -3, SMILES NC1=NC2=C(N=CN2[C@@H]2O[C@H](COP(=O)([O-])OP(=O)([O-])[O-])[C@@H](O)[C@H]2O)C(=O)N1
- alpha-L-Fuc-(1->4)-beta-D-Glc-(1->3)-alpha-D-GalNAc-PP-Und (MNXM1132633; metacycM:CPD-23908), C75H123NO21P2, charge -2, SMILES CC(=O)N[C@H]1[C@@H](OP(=O)([O-])OP(=O)([O-])OC/C=C(/C)CC/C=C(/C)CC/C=C(/C)CC/C=C(/C)CC/C=C(/C)CC/C=C(/C)CC/C=C(/C)CC/C=C(/C)CC/C=C(\C)CC/C=C(\C)CCC=C(C)C)O[C@H](CO)[C@H](O)[C@@H]1O[C@@H]1O[C@H](CO)[C@@H](O[C@@H]2O[C@@H](C)[C@@H](O)[C@@H](O)[C@@H]2O)[C@H](O)[C@H]1O
- H(+) (MNXM1; mnx:PROTON), H, charge 1, SMILES [H+]
- beta-D-Glc-(1->3)-alpha-D-GalNAc-PP-Und (MNXM1132632; metacycM:CPD-23907), C69H113NO17P2, charge -2, SMILES CC(=O)N[C@H]1[C@@H](OP(=O)([O-])OP(=O)([O-])OC/C=C(/C)CC/C=C(/C)CC/C=C(/C)CC/C=C(/C)CC/C=C(/C)CC/C=C(/C)CC/C=C(/C)CC/C=C(/C)CC/C=C(\C)CC/C=C(\C)CCC=C(C)C)O[C@H](CO)[C@H](O)[C@@H]1O[C@@H]1O[C@H](CO)[C@@H](O)[C@H](O)[C@H]1O
- GDP-beta-L-fucose (MNXM1364176; chebi:57273), C16H23N5O15P2, charge -2, SMILES C[C@@H]1O[C@H](OP(=O)([O-])OP(=O)([O-])OC[C@H]2O[C@@H](N3C=NC4=C3N=C(N)NC4=O)[C@H](O)[C@@H]2O)[C@@H](O)[C@H](O)[C@@H]1O
EC numbers: 2.4.1

The same reaction in each source database:
- MetaCyc RXN-21947: GDP-beta-L-fucose + beta-D-Glc-(1->3)-alpha-D-GalNAc-PP-Und => GDP + alpha-L-Fuc-(1->4)-beta-D-Glc-(1->3)-alpha-D-GalNAc-PP-Und + H+
